Metal‐responsive RNA polymerase extracytoplasmic function (ECF) sigma factors
Metal‐responsive RNA polymerase extracytoplasmic function (ECF) sigma factors. Aurelio Moraleda‐Muñoz, et al. Mol Microbiol. 2019 Aug;112(2):385-398. PMC6851896, F1

The E. coli CSS Fe3+‐citrate transport is regulated by the FecR/FecI system. A. In the absence of Fe3+‐citrate and in the presence of Fe2+‐Fur, the repressor binds to the region upstream of the operons fecIR and fecABCDE. Moreover, the FecR anti‐sigma factor sequesters the FecI ECF sigma factor by interaction of the N‐terminal region of the anti‐sigma factor and the σ4 domain of the ECF sigma factor, preventing transcription of these two operons. B. Signaling pathway in the presence of Fe3+‐citrate and under low iron availability. The Fur repressor is not bound to Fe2+ and cannot bind DNA. The outer membrane protein receptor FecA suffers conformational changes, interacts with TonB through the TonB box domain, and allows the transport of the substrate to the periplasm, and through FecB and the FecCDE transporter to the cytoplasm. FecA changes also allow interaction between the FecA N‐terminal region and the C‐terminal region of the anti‐sigma factor FecR, releasing the ECF sigma factor FecI. This sigma factor can now up‐regulate the transcription of fecIR and fecABCDE after recruiting the core RNAP.
